Regulon: ZCF8 regulon (part 2 of 2)
Species: Candida albicans SC5314
Database: YEASTRACT+
Systematic name: C3_01330W_A
Product: Zcf8p
Targets: 3727 genes: 48 with DNA binding evidence, 3716 with expression evidence, 37 with both
Sign: positive means that the factor raises the gene's expression

CBF1, CCP1, CDC15, CDC48, CDR11, CDR4, CFL4, CHA1, CHK1, CIRT4B, CIT1, COX4, CPH2, CPY1, CRD2, CRM1, CRP1, CR_00220W_A, CR_00290W_A, CR_00310C_A, VHR1, CAB3, CR_01090W_A, CR_01170W_A, GPI15,
CR_01440C_A, CR_01820W_A, CR_02060W_A, CR_02390W_A, CR_02410W_A, CR_02430C_A, CR_02510W_A, CR_02680W_A, CR_02800C_A, CR_02880W_A, ATG13, CR_02930W_A, CR_03230W_A, CR_03250C_A, CR_03260W_A, CR_03580C_A, CR_03620C_A, CR_03690W_A, CR_03700C_A, CR_03730C_A, ARP5, CR_04500C_A, CR_04760C_A, CR_04820W_A, CR_05480W_A,
MDM36, CR_05750W_A, CR_05960W_A, CR_05980W_A, CR_06100C_A, CR_06140W_A, HRD1, CR_06500C_A, CR_06510W_A, CR_06570C_A, CR_06580W_A, ICE2, CR_06650C_A, CR_06770C_A, CR_06790C_A, CR_06970C_A, CR_07080W_A, CR_07160C_A, CR_07170W_A, CR_07250C_A, CR_07480W_A, CR_07740W_A, CR_07830C_A, CR_08000C_A, CR_08650C_A,
CR_08710W_A, CR_08830W_A, CR_09010C_A, CR_09140C_A, CR_09440C_A, CR_09460C_A, CR_09530C_A, CR_09570W_A, CR_09580C_A, CR_09610C_A, CR_09750C_A, CR_09990W_A, CR_10230W_A, CR_10420W_A, CR_10770W_A, CSC25, CSP37, CTA8, CTA9, CTF1, CTM1, CTN1, CTN3, CWH8, CWT1,
CYB2, CYR1, DAL52, DBF2, DCW1, DDR48, DIT1, DLD1, DOA4, DOT5, DQD1, DSE1, ECM15, ECM21, ECM22, ECM29, ECM331, ECM38, ECM4, ENA21, EPL1, ERG3, ERG6, ESP1, EXO70,
FAA2-3, FAA4, FAB1, FDH1, FGR13, FGR6-4, FMP27, FMP45, FRE30, FRE7, FRP1, FRP3, FRP5, FUN31, FUS1, FZO1, GAC2, GAD1, GAL10, GAP6, GAT1, GCA1, GCA2, GCN5, GCV1,
GCV2, GCV3, GDB1, GLC3, GLK1, GLN1, GLT1, GLX3, GOR1, GPH1, GPR1, GRE3, GRP2, GSY1, GTT11, GYP2, GYP7, GYP8, HAK1, HAM1, HEM13, HEM3, HGT14, HGT17, HGT2,
HGT20, HGT4, HGT5, HGT6, HGT7, HHF1, HHF22, HHO1, HHT2, HHT21, HIS1, HIS3, HIS4, HIS5, HIS7, HMO1, HMX1, HOM2, HOM6, HRK1, HRQ2, HRR25, HSE1, HSM3, HSP104,
HSP21, HSP30, HSP70, HSP78, HST7, HTA1, HTA2, HTB1, HXT5, HYR3, HYR4, HYU1, ICL1, IDP1, IDP2, IFD6, IFE2, IFF5, IFG3, IHD1, ILV2, ILV3, ILV5, ILV6, INO1,
INO4, INT1, IPL1, IQG1, ITR1, ITS2, JEN1, KIN2, KIN3, KIS2, KNS1, KTI11, LAB5, LEU1, LEU4, LEU42, LEU5, LPI9, LYS1, LYS12, LYS142, LYS2, LYS22, LYS9, MAE1,
MAF1, MAL2, MCM1, MCT1, MDH1, MDS3, MEP1, MES1, MET13, MET2, MET28, MET6, MHP1, MIG1, MIH1, MIS11, MLS1, MLT1, MNN1, MNN24, MNN4, MNN45, MODF, MOH1, MRS7,
MRV2, MSN5, MSO1, MSS4, MUB1, MVB12, MXR1, NCE103, NIK1, NIT3, NPR1, NRG1, NRM1, NTH1, NUF2, NUO1, OBPA, OPT4, ORF298, OSM1, OSM2, PCD1, PCL5, PDC11, PDK2,
PDR16, PDX3, PEP1, PEP8, PEX1, PEX12, PEX13, PEX22, PEX5, PFK26, PGA4, PGA7, PGM2, PHO4, PKH2, PLB3, PLB5, PLD1, PMC1, PNG2, POT1-2, POX1-3, PRB1, PRC2, PRO1,
PRO2, PRP13, PRP45, PRR2, PSP1, PST1, PST2, PTC4, PTC8, PTK2, PTR3, PUP3, PUT1, PXA1, PXA2, PYC2, QDR3, RAD51, RAD6, RAP1, RAV2, RBR3, RBT4, RBT5, RCH1,
REP1, RGA2, RGS2, RGT1, RIA1, RIM11, RIM15, RIM20, RKI1, ROB1, ROD1, ROM2, RPM2, RPN4, RPR1, RPS27A, RPT1, RPT2, RRD1, RSN1, RVS162, SAL6, SAP98, SAP99, SEO1,
SER1, SFC1, SFP1, SGA1, SHA3, SHM1, SHM2, SIP5, SLA2, SLD1, KER1, SMC2, SMC4, SMI1, SNF2, SNF7, SNO1, SNZ1, SOD1, SOU2, SPO72, SPO75, SPT5, SPT7, SRD1,
SRR1, SSK1, SSY1, STB3, STB5, STE23, STF2, STP2, SUC1, TEM1, TES15, THR4, TNA1, TPO3, TPS1, TPS2, TPS3, TRP2, TRP5, TRY4, TRY5, TSM1, TUB1, TUS1, TYE7,
UBC8, UBI4, UBP6, UCF1, UGT51C1, VAC8, VAS1, VID21, VID27, VPS24, VPS27, VPS36, VPS4, WAR1, WHI3, WOR3, WSC2, WSC4, XKS1, XYL2, YAK1, YCF1, YCK2, YHB4, YKE2,
YME1, YMX6, YOR1, YWP1, ZCF1, ZCF13, ZCF16, ZCF20, ZCF29, ZDS1, ZFU2, ZNC1, ZWF1

RNA-seq analysis - TF Over-expression vs WT (indirect evidence; PMID 34781731). Strain SC5314. Condition: Grown in YNB medium at 30 ºC for 6h in a shaker with 220 rpm. Transcription factor gene overexpression. Genes positively regulated (1347):
AAH1, AAT22, ABP2, ACE2, ACH1, ACO2, ACS2, ADE4, AGA1, AGM1, AGP2, ALA1, ALG11, ALG5, ALG7, ALO1, ALP1, ALR1, ALS1, ALS2, ALS4, AMO1, AMO2, ANB1, AOX2,
APE3, APN1, APN2, APT1, ARC1, ARF3, ARG11, ARG4, ARG5,6, ARO1, ARO2, ARO3, ARO4, ARO8, ARR3, ARX1, ASC1, ASF1, ASN1, ATF1, ATO10, ATO6, AXL2, BAT21, BAT22,
BFR1, BIO32, BMS1, BMT1, BMT3, BMT6, BNA4, BNI1, BNI4, BUB3, BUD16, BUD5, BUL1, BUR2, C1_00160C_A, C1_00540C_A, C1_01130W_A, C1_01150C_A, C1_01530C_A, C1_01580W_A, C1_01680C_A, C1_01710W_A, C1_01910W_A, C1_02290C_A, C1_02330C_A,
C1_02370C_A, C1_02430C_A, C1_02450C_A, MNN43, C1_02730W_A, C1_02970W_A, C1_03270W_A, C1_03280W_A, C1_03360W_A, C1_03620C_A, C1_03630W_A, C1_03790C_A, C1_03870C_A, IFD1, C1_04040C_A, C1_04270C_A, C1_04350C_A, C1_04490W_A, C1_04720W_A, C1_04800C_A, C1_04820C_A, C1_04970W_A, C1_05270C_A, C1_05380C_A, C1_05630C_A,
C1_05720W_A, C1_05790W_A, C1_05890W_A, C1_05930C_A, C1_05950C_A, C1_05970W_A, C1_06250W_A, C1_06340W_A, C1_06350W_A, C1_06430C_A, C1_06440C_A, C1_06470W_A, C1_06480C_A, C1_06510C_A, C1_06620C_A, C1_06630W_A, C1_06760C_A, C1_06820W_A, C1_06860W_A, C1_06890C_A, C1_06920C_A, C1_06970C_A, C1_07130C_A, C1_07160C_A, C1_07340W_A,
C1_07360W_A, C1_07480C_A, C1_07490C_A, C1_07630W_A, C1_07790C_A, C1_07840W_A, C1_07860W_A, C1_08110W_A, C1_08140W_A, C1_08610C_A, C1_08630W_A, C1_08710W_A, C1_08900W_A, C1_08920W_A, C1_08960W_A, C1_08970W_A, C1_09040C_A, C1_09210C_A, C1_09320C_A, C1_09330W_A, EFR3, C1_09430W_A, C1_09540W_A, RFA3, C1_09710C_A,
C1_09910C_A, C1_10200C_A, C1_10360C_A, C1_10620W_A, C1_10630C_A, C1_10840C_A, C1_10880W_A, C1_10950C_A, C1_10970W_A, C1_11000C_A, C1_11080W_A, C1_11160C_A, C1_11410C_A, C1_11510C_A, C1_11740W_A, C1_11790W_A, C1_11860W_A, C1_11880W_A, C1_12000C_A, C1_12070C_A, C1_12280C_A, C1_12570C_A, C1_12610W_A, C1_12680W_A, C1_12760W_A,
C1_12800W_A, C1_13030C_A, C1_13060C_A, C1_13380W_A, C1_13720W_A, C1_13810W_A, ZMS1, C1_14020W_A, C1_14080W_A, C1_14090W_A, C1_14170W_A, C1_14310W_A, LSM5, C1_14500C_A, C1_14520W_A, HMA1, C2_00350W_A, C2_00390C_A, C2_00410C_A, C2_00840W_A, C2_00860C_A, C2_01030W_A, C2_01240C_A, C2_01250W_A, NRI1,
C2_01420C_A, C2_01540W_A, C2_01740C_A, C2_01750C_A, C2_02170W_A, C2_02230C_A, C2_02270C_A, C2_02390W_A, C2_02540W_A, C2_02580W_A, C2_02650C_A, C2_02710C_A, C2_02750C_A, C2_02910W_A, C2_03560C_A, C2_03830W_A, C2_03910C_A, C2_03950W_A, C2_04080W_A, C2_04110W_A, C2_04120C_A, C2_04160W_A, C2_04300C_A, C2_04400W_A, C2_04500W_A,
C2_04570W_A, C2_04700C_A, C2_05050C_A, C2_05160C_A, C2_05270W_A, C2_05290C_A, C2_05300C_A, C2_05410W_A, C2_05510C_A, C2_05520W_A, C2_05710C_A, C2_05750W_A, C2_05840W_A, C2_05960C_A, C2_06230W_A, C2_06260W_A, C2_06520C_A, C2_06530W_A, C2_06570C_A, C2_06800C_A, C2_06850W_A, C2_06990W_A, C2_07010W_A, C2_07030C_A, C2_07040W_A,
C2_07110C_A, C2_07190C_A, C2_07290W_A, C2_07580W_A, C2_07650C_A, C2_07860W_A, C2_07870C_A, C2_08180C_A, C2_08380C_A, C2_08460C_A, C2_08520C_A, C2_08530C_A, C2_08840W_A, C2_08910C_A, C2_09110C_A, C2_09180W_A, PPR11, C2_09420W_A, RHA1, C2_09500W_A, C2_09570C_A, C2_09650W_A, C2_09660W_A, C2_09680W_A, C2_09780C_A,
C2_09800C_A, C2_09810C_A, C2_09880C_A, C2_09920W_A, PPR7, C2_10120W_A, ECS1, C2_10830W_A, C2_10860C_A, C3_00190W_A, C3_00340W_A, C3_00450C_A, C3_00830C_A, C3_00840C_A, C3_01150C_A, C3_01280W_A, C3_01310W_A, C3_01520C_A, C3_01560W_A, SCM3, C3_01780C_A, C3_01800C_A, C3_01850W_A, C3_02020W_A, C3_02040C_A,
C3_02180C_A, C3_02210C_A, C3_02350W_A, C3_02390W_A, C3_02690C_A, C3_02710W_A, C3_02790W_A, C3_02850C_A, C3_03080W_A, C3_03210W_A, C3_03370C_A, C3_03920W_A, SNU13, C3_04510W_A, C3_04620C_A, C3_04740C_A, C3_05160C_A, C3_05290C_A, C3_05440C_A, C3_05800W_A, C3_05900W_A, C3_06050C_A, C3_06160C_A, C3_06240C_A, C3_06370C_A,
C3_06400C_A, C3_06420C_A, C3_06600C_A, C3_06610W_A, C3_06630W_A, C3_06640W_A, C3_06690C_A, C3_06700C_A, C3_06740W_A, C3_06750W_A, C3_06760W_A, C3_06920W_A, C3_07280C_A, C3_07390C_A, C3_07400W_A, C3_07420W_A, C3_07540C_A, C3_07590W_A, C3_07600W_A, C3_07700W_A, C3_07940W_A, C4_00230W_A, C4_00390W_A, C4_00660W_A, YPP1,
C4_00800W_A, C4_00810C_A, C4_01140C_A, C4_01340W_A, C4_02080W_A, C4_02110W_A, C4_02200C_A, C4_02260C_A, SLX4, CAC1, C4_02660W_A, C4_02740W_A, C4_02770C_A, C4_02780W_A, C4_02850W_A, C4_02880C_A, C4_03040W_A, C4_03160C_A, C4_03170W_A, C4_03200C_A, C4_03410W_A, C4_03690C_A, C4_03730C_A, C4_03750C_A, C4_03760W_A,
C4_03780C_A, C4_03830W_A, C4_04020C_A, C4_04240C_A, C4_04270W_A, C4_04330C_A, C4_04390W_A, C4_04440W_A, C4_04520W_A, C4_04810C_A, C4_04820C_A, C4_05000W_A, C4_05010W_A, C4_05230C_A, C4_05310W_A, C4_05330C_A, C4_05390W_A, C4_05580C_A, C4_05730W_A, C4_05790W_A, C4_06210C_A, CCJ1, C4_06790W_A, C4_06850C_A, C4_07020C_A,
C4_07140W_A, C4_07150W_A, C4_07200C_A, C4_07210W_A, C5_00030W_A, C5_00040C_A, C5_00130C_A, C5_00280C_A, C5_00310C_A, C5_00320W_A, C5_00350C_A, C5_00820W_A, C5_00850C_A, C5_01050C_A, PPR4, C5_01490C_A, C5_01540W_A, C5_01550C_A, C5_01610W_A, C5_01710C_A, C5_01980C_A, C5_02010C_A, C5_02590C_A, C5_02660C_A, C5_02740W_A,
C5_02780W_A, C5_02990W_A, C5_03030W_A, C5_03040W_A, C5_03140C_A, C5_03150W_A, C5_03290C_A, C5_03410C_A, C5_03740W_A, C5_03800W_A, C5_03810C_A, C5_03930C_A, C5_03950W_A, C5_04030W_A, C5_04290C_A, C5_04300C_A, C5_04530W_A, C5_04790C_A, C5_04900C_A, C5_04910W_A, C5_05150C_A, C5_05250C_A, C5_05340W_A, C5_05350W_A, C6_00080C_A,
C6_00550W_A, C6_00680C_A, C6_00920W_A, C6_00940C_A, C6_01350W_A, C6_01360W_A, C6_01370W_A, C6_01460C_A, C6_01890C_A, C6_01950C_A, C6_01960W_A, C6_01980C_A, C6_02230W_A, C6_02250W_A, C6_02280W_A, C6_02290C_A, C6_02350C_A, C6_02370C_A, C6_02380W_A, C6_02420W_A, C6_02460C_A, C6_02490C_A, C6_02690C_A, C6_02960W_A, C6_03110C_A,
C6_03310W_A, C6_03320W_A, C6_03380W_A, C6_03390W_A, C6_03440W_A, C6_03730C_A, C6_03800C_A, C6_04140C_A, C6_04180W_A, C6_04190C_A, C6_04230W_A, C6_04510C_A, C7_00230W_A, C7_00330C_A, C7_00340C_A, C7_00430W_A, C7_00780W_A, C7_01000C_A, C7_01020C_A, C7_01030C_A, C7_01170C_A, MDM12, C7_01270C_A, C7_01380W_A, C7_01430C_A,
C7_01490W_A, C7_01570C_A, COE2, C7_01600W_A, C7_01660C_A, C7_01680C_A, C7_02120C_A, C7_02340C_A, C7_03000C_A, C7_03150W_A, C7_03270W_A, C7_03310W_A, C7_03380W_A, C7_03560W_A, C7_03590C_A, C7_03850W_A, C7_03890C_A, C7_04090C_A, C7_04160W_A, C7_04200C_A, CAC2, CAM1, CAM1-1, CAN1, CAN2,
CAS5, CAT8, CBK1, CCN1, CCT2, CCT3, CCT5, CCT6, CCT7, CCT8, CDC10, CDC12, CDC21, CDC28, CDC3, CDC45, CDC46, CDC47, CDC54, CDC6, CDC60, CDC68, CDC7, CDG1, CDR1,
CDR2, CDR3, CEF3, CFL2, CFL5, CHA1, CHR1, CHS3, CHT1, CHT4, CIC1, CIT1, CKB2, CLA4, CLB2, CLG1, CLN3, CNT, COQ5, COX11, COX17, CPP1, CPR6, CR_00040C_A, CR_00090C_A,
NGS1, CR_00290W_A, CR_00460C_A, CR_00490W_A, CR_00810W_A, CR_00910W_A, CR_00990W_A, CR_01370C_A, GPI15, CR_01440C_A, CR_01550C_A, CR_01600C_A, CR_01630C_A, CR_01710W_A, CR_01950W_A, CR_02060W_A, CR_02100C_A, CR_02430C_A, CR_02470W_A, CR_02660C_A, CR_02700W_A, ATG13, MRP21, CR_03110W_A, CR_03120W_A,
CR_03340C_A, CR_03400W_A, CR_03470W_A, CR_03660C_A, CR_03690W_A, CR_03740C_A, CR_03760W_A, CR_03840C_A, SEC63, CR_04110W_A, CR_04120C_A, CR_04140W_A, CR_04160C_A, CR_04170W_A, CR_04220C_A, CR_04230W_A, CR_04240C_A, CR_04300W_A, CR_04560C_A, CR_04580W_A, CR_04600W_A, CR_04650W_A, CR_04880W_A, CR_04920W_A, CR_05130C_A,
CR_05160C_A, CR_05550C_A, CR_05800C_A, CR_06040W_A, CR_06140W_A, CR_06190C_A, CR_06220C_A, CR_06330C_A, CR_06600C_A, CR_06630W_A, CR_06770C_A, CR_07020W_A, CR_07080W_A, CR_07320C_A, FUN30, CR_07680C_A, CR_07740W_A, CR_07760W_A, CR_08000C_A, CR_08400C_A, CR_08450C_A, CR_08480C_A, CR_08520C_A, CR_08640C_A, CR_08940W_A,
CR_09050C_A, CR_09070C_A, CR_09100C_A, CR_09110C_A, CR_09330C_A, CR_09560C_A, CR_09570W_A, CR_09620C_A, CR_09740W_A, CR_09800C_A, CR_09830W_A, GNP2, CR_09940W_A, CR_10120C_A, CR_10260W_A, CR_10290C_A, PPP1, CR_10400W_A, CR_10440W_A, CR_10470C_A, CR_10530W_A, CR_10830C_A, CSH1, CSI2, CSM3,
CSP2, CTA4, CTF18, CTF8, CTR1, CTR2, CUP1, CUP9, CWH43, CWH8, CYB2, CYC1, CYC3, DAK2, DAL1, DAL4, DBP2, DBP3, DBP5, DCC1, DCG1, DDC1, DED1, DEM1, DES1,
DFI1, DIP2, DNA2, DOS2, DOT4, DPB2, DPB4, DPM1, DPM2, DPM3, DPP1, DPP3, DPS1-1, DRE2, DRG1, DRS1, DTD2, DUN1, DUR3, DUT1, EAF3, EBP1, ECE1, ECM1, ECM17,
EFT2, EHT1, ELF1, EMP24, EMP70, ENP1, ENP2, ERB1, ERF1, ERG1, ERG12, ERG13, ERG25, ERG251, ERG8, ERO1, ERP5, ERV25, ERV46, ESC4, EXO1, FAD2, FAD3, FAL1, FAS1,
FAS2, FCR1, FCY21, FCY23, FDH3, FEN1, FEN12, FET31, FET33, FET34, FMO2, FRS1, FRS2, FUN12, FUS1, FYV5, GAP1, GAP2, GAP4, GAP6, GAR1, GCD11, GCD6, GCN20, GCN4,
GCV1, GCV2, GDA1, GDH3, GFA1, GIN1, GIN4, GIT3, GLN1, GLN3, GLN4, GLY1, GOR1, GPD1, GPD2, GPI7, GPT1, GPX2, GRF10, GTT1, GTT13, GUA1, GUK1, GUS1, GUT1,
GUT2, GZF3, HAK1, HAL9, HAM1, HAP3, HAS1, HAT2, HBR3, HCA4, HCH1, HCM1, HEM1, HEM13, HEM3, HET1, HFL2, HGT1, HGT12, HGT14, HGT7, HGT9, HIP1, HIS1, HIS3,
HIS4, HIS5, HIS7, HMG1, HMS1, HMT1, HNT1, HOL4, HOM2, HOM3, HOM6, HPT1, HRQ2, HSL1, HSP21, HSP31, HST3, HTS1, HUT1, HXK1, HYS2, ICL1, IDI1, IDP1, IFA14,
IFA21, IFD6, IFE1, IFG3, IFM1, ILS1, ILV1, ILV2, ILV3, ILV5, ILV6, IME2, IMH3, IML2, IPL1, IRO1, IRR1, JEM1, JEN2, KAR2, KEL1, KIP4, KRE30, KRE5, KRE6,
KRR1, KRS1, KTI11, KTI12, LAB5, LAC1, LCB2, LEU1, LEU4, LEU42, LHP1, LHS1, LIP1, LIP3, LTV1, LYS12, LYS2, LYS22, LYS4, MAE1, MAK16, MAK21, MAK5, MAL31, MCD1,
MCD4, MCM2, MCM3, MCM6, MDJ1, MDN1, MDR1, MEA1, MEC1, MEF2, MEP1, MEP2, MES1, MET1, MET10, MET14, MET16, MET2, MET28, MET6, MGE1, MIG1, MIS11, MIS12, MLH1,
MLT1, MMS21, MMS22, MNN14, MNN2, MNN22, MNN26, MNT1, MNT2, MPH1, MPP10, C5_01700W_A, MPT5, MRE11, MRP17, MRP2, MRP20, MRP7, MRPL10, MRPL27, MRPL3, MRPL37, MRPL40, MRPL6, MRPL8,
MRPS9, MRT4, MRV2, MRV4, MRV5, MSH2, MSH6, MSS116, MSS51, MSU1, MSW1, MTO1, MTS1, MUP1, MYO1, MYO2, NAG3, NAG4, NAM7, NAN1, NAP1, NAT4, NCE103, NCS2, NDT80,
NEP1, NHP2, NIP1, NIP7, NIT3, NMA111, NMD3, NMD5, NOC2, NOC4, NOG1, NOG2, NOP1, NOP10, NOP13, NOP14, NOP15, NOP4, NOP5, NOP6, NOP8, NPL3, NSA1, NSA2, NTG1,
OFD1, OGG1, OP4, OPT4, OPY2, OSM2, OYE32, PAM17, PAM18, PAN6, PCL1, PCL2, PCL5, PDI1, PDS5, PEA2, PEL1, PES1, PET127, PEX1, PGA17, PGA25, PGA32, PGA45, PGA48,
PGA6, PGA63, PHM5, PHO13, PHO84, PHO87, PIF1, PIM1, PLB2, PLB4.5, PMI1, PMM1, PMS1, PMT1, PMT2, PMT4, PMT6, POB3, POL1, POL2, POL3, POL30, POL32, POP3, POP4,
PPT1, PRI2, PRN3, PRO2, PRT1, PRY1, PSF1, PSF2, PSF3, PTC8, PTH2, PWP1, PWP2, PYC2, QDR2, RAD50, RAD51, RAD52, RAD53, RBR2, RFC3, RCL1, RCN1, RCT1, RDI1,
REI1, RFA1, RFA2, RFC1, RFC2, RFC4, RFC5, RFX1, RGD3, RIB4, RIM2, RIO2, RLI1, RLP24, RME1, RMS1, RNH1, RNH35, RNR1, RNR21, RNR22, RNR3, ROD1, RPA135, RPA190,
RPA34, RPC19, RPC31, RPC40, RPC53, RPF1, RPF2, RPG1A, RPL10, RPL10A, RPL11, RPL12, RPL13, RPL14, RPL15A, RPL16A, RPL17B, RPL18, RPL19A, RPL2, RPL20B, RPL21A, RPL23A, RPL24A, RPL25,
RPL27A, RPL28, RPL29, RPL3, RPL30, RPL32, RPL35, RPL37B, RPL38, RPL39, RPL40B, RPL42, RPL43A, RPL4B, RPL5, RPL6, RPL82, RPL8B, RPL9B, RPN4, RPO41, RPP2B, RPS1, RPS10, RPS12,
RPS13, RPS14B, RPS15, RPS16A, RPS17B, RPS18, RPS19A, RPS20, RPS21, RPS21B, RPS22A, RPS23A, RPS24, RPS25B, RPS26A, RPS27, RPS27A, RPS28B, RPS3, RPS30, RPS42, RPS4A, RPS5, RPS6A, RPS7A,
RPS8A, RPS9B, RRN11, RRN3, RRP15, RRP42, RRP8, RRP9, RRS1, RSM22, RUB1, SAM4, SAM50, SAP10, SAP2, SAS10, SAS2, SCS7, SCW4, SDA1, SDH4, SEC13, SEC14, SEC21, SEC24,
SEC27, SEC61, SEC72, SEN2, SEP7, SER33, SES1, SET2, SFC1, SGT1, SHM1, SHM2, SIK1, SIR2, SLD1, SLP2, SMC1, SMC2, SMC3, SMC5, SMC6, SMI1B, SMM1, SNO1, SNZ1,
SOD3, SOD5, SOK1, SOL1, SPA2, SPB1, SPB4, SPE1, SPE2, SPF1, SPR28, SRB1, SRP40, SSB1, SSC1, SSF1, SSH1, SSU1, SSZ1, STE13, STT3, STT4, SUI1, SUI2, SUI3,
SUN41, SUR2, SUV3, SWI4, SWI6, TAZ1, TBP1, TCP1, TEF1, TEF2, THR1, THR4, THS1, TIF, TIF11, TIF3, TIF34, TIF35, TIF4631, TIF5, TIM17, TIM23, TIM44, TIM50, TIM54,
TIM8, TMA19, TNA1, TOM22, TOM40, TOM6, TOP1, TOP2, TOS1, TPO3, TRM1, TRM12, TRP3, TRP4, TRP5, TRR1, TRY6, TSA1, TSA1B, TSR1, TSR2, TUF1, TYS1, UBI3, UBI4,
UBP1, URA1, URA3, URA6, URA7, USO1, UTP13, UTP15, UTP18, UTP20, UTP21, UTP22, UTP4, UTP5, UTP8, UTP9, UTR2, VAS1, VPS53, VRG4, WRS1, WSC1, YAH1, YBL053, YBN5,
YDJ1, YHB5, YHM1, YHM2, YMC2, YML6, YNK1, YOX1, YPS7, YPT31, YRB1, YST1, YTM1, YVC1, ZCF1, ZCF29, ZCF3, ZCF39, ZCF8, ZPR1, ZRT2, ZUO1

RNA-seq analysis - WT vs TF Deletion (indirect evidence; PMID 34781731). Strain SC5314. Condition: Grown in YNB medium at 30 ºC for 6h in a shaker with 220 rpm. Transcription factor gene deletion. Genes positively regulated (888):
AAT22, ACC1, ADAEC, ADH2, ADO1, AGA1, AGM1, AGP2, ALA1, ALG11, ALG8, ALS1, ALS4, ALS5, AMO1, AMO2, ANB1, AOX2, APM1, APN2, APT1, ARC1, ARC15, ARG1, ARG3,
ARG5,6, ARX1, ASC1, ASH2, ATP14, ATP17, ATP20, AVT1, AYR1, BEM2, BFR1, BIG1, BMT1, BRG1, BUD21, BUD22, BUD23, C1_00160C_A, C1_01400C_A, C1_01530C_A, C1_01910W_A, C1_02330C_A, C1_02430C_A, C1_02760W_A, C1_03240W_A,
C1_03360W_A, C1_03370W_A, C1_03490W_A, C1_03540C_A, C1_03600W_A, C1_03620C_A, C1_03790C_A, C1_04040C_A, C1_04350C_A, C1_04490W_A, C1_04600C_A, C1_04710C_A, C1_04980C_A, C1_05190C_A, C1_05210C_A, C1_05270C_A, C1_05630C_A, C1_05720W_A, C1_05890W_A, C1_05950C_A, C1_06360W_A, C1_06510C_A, C1_06630W_A, C1_06640C_A, C1_06760C_A,
C1_06770W_A, C1_06890C_A, C1_06920C_A, C1_06970C_A, C1_07130C_A, C1_07260C_A, C1_07340W_A, C1_07490C_A, C1_07510W_A, C1_07640C_A, C1_07990C_A, C1_08110W_A, C1_08520C_A, C1_08900W_A, C1_08970W_A, C1_09330W_A, C1_09430W_A, C1_09710C_A, C1_09810W_A, C1_09820C_A, C1_09980C_A, C1_10470W_A, C1_10620W_A, C1_10820C_A, C1_10880W_A,
C1_10960W_A, C1_10970W_A, C1_11160C_A, C1_11250W_A, C1_11600W_A, C1_11860W_A, C1_12280C_A, C1_12610W_A, C1_12680W_A, C1_12760W_A, C1_13060C_A, C1_13130C_A, C1_13370W_A, C1_14020W_A, C1_14080W_A, C1_14160W_A, C1_14310W_A, HMA1, C2_00410C_A, C2_00880W_A, C2_01030W_A, C2_01070W_A, C2_01240C_A, C2_01540W_A, C2_01750C_A,
C2_01860C_A, C2_02000W_A, C2_02230C_A, C2_02270C_A, C2_02420C_A, C2_02540W_A, C2_02630W_A, C2_02720W_A, C2_03000C_A, C2_03130W_A, C2_03410W_A, C2_03560C_A, C2_03950W_A, C2_04080W_A, C2_04120C_A, CWR1, C2_04570W_A, C2_04820W_A, C2_05050C_A, C2_05160C_A, C2_05220C_A, C2_05270W_A, C2_05290C_A, C2_05300C_A, C2_05410W_A,
C2_05710C_A, C2_05750W_A, C2_05830C_A, C2_05840W_A, C2_05960C_A, C2_06200C_A, C2_06520C_A, C2_06950C_A, C2_06990W_A, C2_07000W_A, C2_07010W_A, C2_07030C_A, C2_07110C_A, C2_07140W_A, C2_07190C_A, C2_07290W_A, C2_07360W_A, C2_07540W_A, C2_07650C_A, C2_07680W_A, C2_07810W_A, C2_08100W_A, C2_08170W_A, C2_08180C_A, C2_08900W_A,
C2_09290W_A, C2_09500W_A, C2_09660W_A, C2_09800C_A, C2_10010C_A, ECS1, C2_10200W_A, C2_10740C_A, C2_10860C_A, C3_00030C_A, C3_00160C_A, C3_00310C_A, C3_00510W_A, C3_00520W_A, C3_00660W_A, C3_00830C_A, C3_00840C_A, C3_01150C_A, C3_01520C_A, C3_01560W_A, C3_01850W_A, C3_02020W_A, C3_02040C_A, C3_02060W_A, C3_02180C_A,
C3_03000W_A, C3_03070W_A, C3_03190C_A, C3_03860W_A, C3_04370C_A, SNU13, C3_04510W_A, C3_04590W_A, C3_04630W_A, C3_04810C_A, C3_05150W_A, C3_05160C_A, C3_05880C_A, C3_06050C_A, C3_06240C_A, C3_06370C_A, C3_06670C_A, C3_06750W_A, C3_06760W_A, C3_06830C_A, C3_07390C_A, C3_07420W_A, C3_07590W_A, C3_07670W_A, C3_07800C_A,
C3_07820W_A, C4_00380W_A, C4_00660W_A, C4_00880W_A, C4_01230C_A, C4_02090C_A, C4_02430W_A, C4_02660W_A, C4_02780W_A, C4_02850W_A, C4_03140C_A, C4_03170W_A, C4_03530W_A, C4_03560W_A, C4_03740W_A, C4_03830W_A, C4_04090C_A, C4_04130W_A, C4_04390W_A, C4_04440W_A, C4_04500C_A, C4_04800W_A, C4_04920W_A, C4_05010W_A, C4_05230C_A,
C4_05250W_A, C4_05330C_A, C4_05580C_A, C4_05650W_A, C4_05730W_A, C4_05900C_A, C4_06170C_A, C4_06210C_A, C4_06680C_A, RVB1, C4_06840W_A, C4_06850C_A, C4_07130W_A, C4_07200C_A, C5_00030W_A, C5_00040C_A, C5_00060C_A, C5_00150C_A, C5_00260W_A, C5_00280C_A, C5_00550C_A, C5_00820W_A, C5_01110W_A, C5_01540W_A, C5_01550C_A,
C5_01610W_A, C5_02320C_A, C5_02660C_A, C5_03410C_A, C5_03530C_A, C5_03640W_A, C5_03670C_A, C5_03700C_A, C5_03740W_A, C5_03850W_A, C5_04300C_A, C5_04340W_A, C5_04530W_A, C5_04720C_A, C5_04910W_A, C5_05020C_A, C5_05250C_A, C5_05340W_A, C6_00080C_A, C6_00090W_A, C6_00190W_A, C6_00550W_A, C6_00660C_A, C6_00920W_A, C6_01040C_A,
C6_01460C_A, C6_01890C_A, C6_01980C_A, CMI1, C6_02250W_A, C6_02330W_A, C6_02380W_A, C6_02430W_A, C6_02470W_A, C6_02480W_A, C6_02490C_A, C6_02690C_A, C6_02880W_A, C6_02900C_A, C6_02960W_A, C6_03110C_A, C6_03130W_A, C6_03220W_A, C6_03470W_A, C6_04100W_A, C6_04420W_A, C6_04450W_A, C6_04530C_A, C6_04560W_A, C7_00160C_A,
C7_00340C_A, C7_00430W_A, C7_00490C_A, C7_00500W_A, C7_01000C_A, C7_01020C_A, C7_01030C_A, C7_01270C_A, C7_01350C_A, C7_01600W_A, C7_01940C_A, C7_01950W_A, C7_02340C_A, EPT1, C7_02920W_A, C7_03270W_A, C7_03480W_A, C7_03660C_A, C7_03850W_A, C7_04140C_A, C7_04150W_A, C7_04200C_A, CAK1, CAM1, CAM1-1,
CAN2, CAR1, CAS5, CAT2, CBR1, CCT2, CCT3, CCT5, CCT6, CCT7, CCT8, CDC46, CDC47, CDC54, CDC60, CDR3, CEF3, CEX1, CHT1, CNS1, CNT, COQ5, COQ6, COX9, CPA1,
CPA2, CRZ2, CR_00230W_A, CR_00460C_A, CR_00570W_A, CR_01370C_A, CR_01380W_A, CR_01410C_A, CR_01490C_A, CR_01570W_A, CR_01780W_A, CR_01950W_A, CR_02100C_A, CR_02890C_A, MRP21, CR_03200C_A, CR_03400W_A, CR_03470W_A, CR_03760W_A, CR_03940W_A, SEC63, CR_04120C_A, CR_04140W_A, CR_04160C_A, CR_04170W_A,
CR_04220C_A, CR_04240C_A, CR_04300W_A, CR_04560C_A, CR_04580W_A, CR_04650W_A, CR_04730W_A, CR_05130C_A, CR_05200C_A, CR_05700C_A, CR_06630W_A, FUN30, DBP6, CR_08130W_A, CR_08400C_A, CR_08500W_A, CR_08590W_A, CR_08670C_A, CR_08940W_A, CR_09050C_A, CR_09110C_A, CR_09240C_A, CR_09330C_A, CR_09740W_A, CR_09800C_A,
CR_09830W_A, CR_10040W_A, CR_10170C_A, PPP1, CR_10410C_A, CR_10470C_A, CR_10530W_A, CR_10640W_A, CR_10750C_A, CSI2, CSM3, CTR2, CUP1, CUP5, CYB5, CYS3, CYS4, DAG7, DBF4, DBP2, DBP3, DBP5, DBP7, DBP8, DCC1,
DCG1, DCR1, DES1, DIM1, DIP2, DIP5, DPM1, DPM3, DPS1-1, DRG1, DRS1, DUT1, ECM33, EFB1, EFT2, EGD1, EGD2, EHT1, ELF1, EMP24, ENP1, ENP2, ERF1, ERG10, ERG12,
ERG13, ERG2, ERP5, ERV25, EXG2, FAD2, FAD3, FAS1, FAS2, FBA1, FCA1, FCR1, FCY21, FET34, FMO2, FRS1, FTR2, FUN12, FUR1, GAP2, GAP4, GAR1, GCD1, GCD11, GCD6,
GCD7, GCN1, GCN3, GCR3, GDA1, GFA1, GIT3, GLE2, GNA1, GPD2, GTT1, GUA1, GUS1, GUT1, HAP5, HAS1, HAT2, HBR1, HBR3, HCA4, HCH1, HCR1, HEM1, HET1, HGH1,
HGT10, HGT12, HGT13, HMG1, HMT1, HOL2, HPD1, HPT1, HSP60, HTS1, HYS2, IDH2, IDI1, IFA21, IFR2, IMH3, IMP4, IPP1, JIP5, KAR2, KEL1, KRE30, KRE9, KRR1, KRS1,
KSR1, KTI12, LAT1, LEU3, LHP1, LSC2, LTV1, LYS21, MAK16, MAK21, MAK5, MAM33, MCD4, MCM2, MCM3, MCM6, MEA1, MEF2, MEP2, MEU1, MGM101, MIR1, MIS12, MIT1, MMS21,
MNN10, MNN12, MNN14, MNN22, MNT1, MP65, MPP10, MRP20, MRP7, MRP8, MRPL10, MRPL37, MRPL40, MRPL6, MRPL8, MRS4, MRT4, MSI3, MSS116, MSS51, MTG1, MTG2, MTS1, MUP1, MVD,
MYO2, NAN1, NAP1, NAT4, NEP1, NHP2, NIP1, NIP7, NMA111, NMD3, NMD5, NMT1, NOC2, NOC4, NOG1, NOG2, NOP1, NOP10, NOP13, NOP15, NOP5, NSA1, NTF2, NUP188, OFR1,
OGG1, OP4, OPT3, OST1, PAM16, PAM17, PAM18, PDI1, PES1, PFY1, PGA17, PGA25, PGA32, PGA37, PGA45, PGA56, PGA63, PHA2, PHO84, PHO87, PHO88, PIF1, PMI1, PMM1, PMR1,
PMT1, PMT2, PMT4, PMT6, POB3, POL1, POL2, POL3, POL30, POL32, POP3, POT1, PRS1, PRT1, PRY1, PTR22, PUS7, PUT2, PWP1, PWP2, QCR2, QCR8, RAD23, RAM2, RBR2,
RCL1, REI1, RET2, REX3, RFA1, RFA2, RFC1, RFC2, RFC4, RFC5, RFG1, RHD2, RHD3, RHR2, RIO2, RIX7, RLI1, RMS1, RMT2, RNR3, ROA1, RPA12, RPA135, RPA190, RPC19,
RPC40, RPC53, RPF2, RPG1A, RPL10, RPL10A, RPL11, RPL12, RPL13, RPL14, RPL15A, RPL16A, RPL17B, RPL18, RPL2, RPL20B, RPL21A, RPL23A, RPL24A, RPL27A, RPL28, RPL29, RPL3, RPL30, RPL32,
RPL35, RPL38, RPL40B, RPL42, RPL43A, RPL4B, RPL5, RPL6, RPL7, RPL82, RPL8B, RPL9B, RPO41, RPP0, RPP1A, RPP1B, RPP2A, RPP2B, RPS1, RPS10, RPS12, RPS13, RPS14B, RPS15, RPS16A,
RPS17B, RPS18, RPS19A, RPS20, RPS21, RPS21B, RPS23A, RPS24, RPS25B, RPS26A, RPS27, RPS3, RPS30, RPS42, RPS4A, RPS5, RPS6A, RPS7A, RPS8A, RPS9B, RRN3, RRP6, RRS1, RTA2, RVB2,
SAH1, SAM50, SAP2, SAR1, SAS10, SCW4, SDA1, SDH1, SDH4, SEC13, SEC21, SEC61, SEC62, SEC65, SEN2, SES1, SET6, SGD1, SGT1, SIK1, SIM1, SKO1, SMC6, SMP3, SOF1,
SOU1, SPC3, SPE2, SPE3, SRB1, SRP40, SSA2, SSB1, SSC1, SSF1, SSZ1, SUI2, SUI3, SUP35, SWI4, TAL1, TCC1, TCP1, TEF1, TEF2, THR1, TIF, TIF3, TIF34, TIF35,
TIF4631, TIF5, TIM10, TIM12, TIM13, TIM23, TIM44, TIM50, TIM54, TIM9, TMA19, TOM20, TOM40, TOM6, TOM7, TOP1, TPI1, TRM1, TRM2, TRR1, TRY3, TSA1, TSA1B, TSR1, TSR2,
TVP18, TYR1, TYS1, UBI3, URA2, URA3, URA4, URA5, URA6, URA7, UTP13, UTP18, UTP20, UTP21, UTP22, UTP4, UTP5, UTP8, UTP9, VRG4, WBP1, WRS1, YAH1, YBN5, YDJ1,
YHB1, YHB5, YHM1, YMC1, YML6, YNK1, YST1, YTM1, YVH1, ZCF19, ZCF8, ZPR1, ZUO1

RNA-seq analysis - WT vs TF Deletion (indirect evidence; PMID 34781731). Strain SC5314. Condition: Grown in YNB medium at 30 ºC for 5.5h in a shaker with 220 rpm. Treated with nigericin and incubated for 30 min further. Transcription factor gene deletion. Genes positively regulated (507):
ACS1, AGC1, AHP2, AKR1, ALD5, ALG5, ALP1, ALS1, ALS4, AMO1, AOX2, APT1, ARH2, ATO10, ATX1, BIG1, BLP1, BMT3, BTS1, C1_00020C_A, C1_00100C_A, C1_00470C_A, C1_00520W_A, C1_00580W_A, C1_00830W_A,
C1_00980W_A, C1_01190C_A, C1_02270C_A, C1_02440C_A, C1_02450C_A, C1_02510W_A, ATG17, C1_03040W_A, C1_03180W_A, C1_03600W_A, C1_03990W_A, C1_04510W_A, C1_04530C_A, C1_04590W_A, C1_04640W_A, C1_04720W_A, C1_04820C_A, C1_06030C_A, C1_06440C_A, C1_06480C_A, C1_06540C_A, C1_07060C_A, C1_07100C_A, C1_07570C_A, C1_08470W_A,
C1_08630W_A, C1_08830C_A, C1_08860C_A, C1_08960W_A, C1_08970W_A, C1_09320C_A, C1_10240C_A, C1_10580C_A, C1_10690W_A, C1_10710C_A, C1_10890C_A, C1_11080W_A, C1_11160C_A, C1_11320C_A, C1_11510C_A, C1_11890W_A, C1_12540W_A, C1_12610W_A, C1_12630C_A, C1_12640W_A, C1_12820C_A, C1_12900W_A, C1_12910W_A, C1_12940C_A, C1_13490C_A,
C1_13560W_A, C1_14090W_A, LSM5, C2_00060C_A, C2_00650W_A, C2_00840W_A, C2_01070W_A, C2_01540W_A, C2_02270C_A, C2_02790C_A, C2_03170W_A, C2_03210W_A, C2_03450W_A, C2_03910C_A, C2_03950W_A, C2_04520C_A, C2_04700C_A, C2_04990W_A, C2_05130W_A, C2_05290C_A, C2_05330C_A, C2_05560W_A, C2_05590C_A, C2_06230W_A, C2_06430C_A,
C2_06440C_A, C2_06530W_A, C2_06800C_A, C2_06890C_A, C2_07200W_A, C2_07680W_A, C2_07800W_A, C2_08530C_A, FPK1, C2_09290W_A, C2_09780C_A, C2_09880C_A, C2_10200W_A, C2_10720C_A, C3_01060W_A, C3_01070C_A, C3_02080W_A, YSY6, C3_02630C_A, C3_02670W_A, C3_02710W_A, C3_03070W_A, C3_03110W_A, C3_03130C_A, C3_04360W_A,
C3_04630W_A, C3_04720C_A, C3_04790W_A, C3_04840C_A, C3_05060W_A, C3_05280C_A, C3_05450C_A, C3_05510W_A, C3_05790C_A, C3_05800W_A, C3_05820W_A, C3_05900W_A, C3_06280W_A, C3_06420C_A, C3_06690C_A, C3_06700C_A, C3_06750W_A, C3_07120W_A, C3_07370W_A, C3_07380W_A, C3_07400W_A, C3_07650C_A, C3_07670W_A, C3_07700W_A, C3_07760C_A,
C3_07840C_A, C4_00080C_A, C4_00250W_A, C4_01140C_A, C4_01230C_A, C4_01470W_A, C4_01730C_A, C4_01960C_A, C4_02080W_A, C4_02110W_A, SLX4, C4_02740W_A, C4_02770C_A, C4_03040W_A, C4_03410W_A, C4_04020C_A, C4_04130W_A, C4_05380C_A, C4_05390W_A, C4_05730W_A, C4_05820W_A, C4_06770W_A, C4_06860C_A, C4_07140W_A, C4_07210W_A,
C5_00170W_A, C5_00280C_A, C5_00320W_A, C5_00750C_A, C5_00820W_A, SET5, C5_01980C_A, C5_02730C_A, C5_03410C_A, C5_03470C_A, C5_03740W_A, C5_04530W_A, C5_05020C_A, C5_05210W_A, OCT1, C6_00490W_A, C6_00500C_A, C6_00550W_A, GPX31, C6_00980C_A, C6_01340C_A, C6_01460C_A, C6_01750C_A, C6_01780C_A, C6_02210W_A,
C6_02350C_A, C6_02410W_A, C6_02450W_A, C6_02460C_A, C6_02480W_A, C6_03260W_A, C6_03390W_A, C6_03440W_A, C6_03950C_A, C7_00060C_A, C7_00220W_A, C7_00330C_A, C7_00490C_A, C7_00500W_A, C7_01020C_A, C7_01210C_A, C7_01350C_A, C7_01390W_A, C7_01610W_A, C7_01940C_A, C7_02540W_A, C7_03560W_A, C7_03640C_A, C7_03650W_A, C7_03830C_A,
C7_03860W_A, C7_03880C_A, SYF2, CAN1, CAN2, CAR1, CAR2, CCW14, CDC43, CDC54, CHR1, CKA2, CLG1, CLN3, COG4, COI1, COX17, CRC1, CRH11, CR_00090C_A, CR_00130C_A, CR_00290W_A, CR_00870C_A, CR_00990W_A, CR_01260W_A,
CR_01280C_A, CR_01440C_A, CR_01490C_A, CR_01550C_A, BIO3, CR_02700W_A, CR_03360W_A, CR_03540W_A, CR_03740C_A, CR_03870W_A, CR_03930C_A, CR_03960C_A, CR_03980W_A, CR_04650W_A, CR_05010W_A, CR_05310W_A, CR_05450C_A, CR_05760C_A, CR_06330C_A, CR_06450W_A, CR_06520C_A, CR_06530W_A, CR_07200W_A, CR_07760W_A, CR_08270W_A,
CR_08350W_A, CR_08420W_A, CR_08480C_A, CR_08520C_A, CR_08740W_A, CR_08920W_A, CR_09100C_A, CR_09240C_A, CR_09310W_A, CR_09330C_A, UBC7, CR_09640C_A, CR_09830W_A, CR_10610C_A, CSH1, CTR2, CWH41, CYM1, CYP1, DED1, DIP5, DPM1, DPM2, DUR1,2, DUR7,
ECM1, ECM18, ELC1, ERG1, ERG6, ERO1, ERP5, ERV1, ERV29, ERV46, EST3, EXG2, FAA2, FAD1, FAD2, FAD3, FBP1, FCA1, FCY21, FCY24, FET34, FGR38, FOX3, FRE10, FRE9,
FRP3, FTH1, GAP1, GAP2, GAP4, GAP6, GAT1, GDH2, GDH3, GPD1, GPI13, GPX2, GTR1, GUT2, GZF3, HAC1, HCA4, HEM3, HET1, HGH1, HGT1, HGT16, HGT7, HNT1, HNT2,
HSX11, HUT1, HYR1, IDP2, IFD3, IFD6, IFF4, IMP1, IMP2, INO2, IPT1, ISC1, JEM1, KAR2, KCH1, KRE5, KRE6, LTP1, LYP1, LYS144, MCM2, MCM3, MED4, MEP1, MEP2,
MEU1, MGM101, MIG1, MNN11, MNN14, MNN15, MNN22, MNN26, MRE11, MRP20, MRPL33, MRPL37, MRT4, MSU1, MSW1, MTS1, MUP1, NAN1, NAP1, NBP35, NIT2, NOG2, NOP13, NOP8, NRG1,
NTF2, OPT7, ORC4, PAD1, PCK1, PDE2, PDI1, PGA46, PHO84, PHO88, PMI1, PMM1, PMR1, PMT1, PMT2, PMT4, POP4, POX1-3, PRC3, PRE1, PRE10, PRE3, PRN2, PRN3, PRO3,
PRP45, PSF2, PSP1, PTC6, PTC8, PUP3, QDR2, RAS2, RBR2, RCH1, RCT1, RDI1, RFC2, RHD1, RIB4, RIM9, RME1, RNR22, ROA1, RPS27A, RRP42, RRP9, RTA2, RTA3, RUB1,
SAC1, SAM4, SAP10, SAP2, SAP4, SCH9, SCL1, SCP1, SEC13, SEC14, SEC22, SEC61, SEC62, SFH5, SGE1, SMD2, SMF3, SMI1B, SMT3, SOD4, SOK1, SPC2, SPC3, SSA2, SSU1,
SUI1, SUT1, SUV3, TAZ1, TLO16, TOM22, TOM7, TPI1, TPM2, TPO5, TRP99, TRR1, TSA1, TSC11, TVP18, TYE7, UGA32, UGA4, URA3, URK1, UTP22, UTP9, VMA7, VPS22, VPS51,
WBP1, YHB5, YHM2, ZCF1, ZCF3, ZCF5, ZCF8
